Pathway: 1,6-anhydro-N-acetylmuramate degradation
Organism: Agrobacterium fabrum (strain C58 / ATCC 33970) (Agrobacterium tumefaciens (strain C58))

Class: Amino-sugar metabolism

Member: Anhydro-N-acetylmuramic acid kinase, gene anmK (Atu1827), UniProt Q8UED3, EC 2.7.1.170
  1,6-anhydro-N-acetyl-beta-muramate + ATP + H2O = N-acetyl-D-muramate 6-phosphate + ADP + H(+) [RHEA:24952]
  Function: Catalyzes the specific phosphorylation of 1,6-anhydro-N-acetylmuramic acid (anhMurNAc) with the simultaneous cleavage of the 1,6-anhydro ring, generating MurNAc-6-P. Is required for the utilization of anhMurNAc either imported from the medium or derived from its own cell wall murein, and thus plays a role in cell wall recycling.
  Evidence for the pathway: by sequence model
